Relations of Homo sapiens PLB1 in HumanCyc, through Pathway Commons
Pathway Commons derived these pairs by rule from the database's reactions. Any PMIDs belong to those reactions, and may not test the pair.

PLB1 catalyses a step that follows the step catalysed by CEPT1 [PMID 10191259]; CHPT1; LCAT; LPCAT1; LPCAT2; LPCAT3; LPCAT4.
PLB1 catalyses a step that precedes the step catalysed by CLC; LGALS13; LPCAT1; LPCAT2; LPCAT3; LPCAT4; LYPLA1; LYPLA2; PLA2G15; PNPLA6.
PLB1 controls consumption of 1-O-acyl-sn-glycero-3-phosphocholine(1+).
PLB1 controls production of carboxylic acid anion; choline alfoscerate.